Beta-lapachone suppresses carcinogenesis of cervical cancer via interaction with AKT1
β-lapachone suppresses carcinogenesis of cervical cancer via interaction with AKT1. Pan Du, et al. Front Pharmacol. 2025;16(NA). PMC11882534, F7

Schematic illustration of the mechanisms by which β-lapachone regulates glucose metabolism, EMT process and angiogenesis in cervical cancer through the PI3K/AKT/mTOR signaling pathway

Possible Homo sapiens genes, matched automatically to the figure's text: CDH1, FZR1, ITK, SLC22A3, SNAI1, PIK3CA, PIK3CB, PIK3CD, PIK3CG, PIK3R3, PIK3R4, PIK3R5, PIK3R6, PIK3R1, PIK3R2, AKT1, AKT2, AKT3, MTOR, PKM, PKLR, G6PC1, VEGFA, VEGFB, VEGFC, VEGFD, PGF
